MNXR175001: xenobiotic-transporting ATPase

Reaction: H(+) [side 1] + 6-aminopenicillanate [side 2] + ADP [side 1] + phosphate [side 1] = 6-aminopenicillanate [side 1] + ATP [side 1] + H2O [side 1]
Mass and charge balanced. Transport between compartments.
Compounds:
- H(+) (MNXM1; mnx:PROTON), H, charge 1, SMILES [H+]
- 6-aminopenicillanate (MNXM2495; chebi:57869), C8H12N2O3S, charge 0, SMILES CC1(C)S[C@@H]2[C@H]([NH3+])C(=O)N2[C@H]1C(=O)[O-]
- ADP (MNXM40333; chebi:456216), C10H12N5O10P2, charge -3, SMILES NC1=NC=NC2=C1N=CN2[C@@H]1O[C@H](COP(=O)([O-])OP(=O)([O-])[O-])[C@@H](O)[C@H]1O
- phosphate (MNXM9; chebi:43474), HO4P, charge -2, SMILES [H]OP(=O)([O-])[O-]
- ATP (MNXM3; chebi:30616), C10H12N5O13P3, charge -4, SMILES NC1=NC=NC2=C1N=CN2[C@@H]1O[C@H](COP(=O)([O-])OP(=O)([O-])OP(=O)([O-])[O-])[C@@H](O)[C@H]1O
- H2O (WATER; mnx:WATER), H2O, charge 0, SMILES [H]O[H]
EC numbers: 3.6.3.44 (Transferred entry: 7.6.2.2)

The same reaction in each source database:
- ModelSEED rxn18698 (xenobiotic-transporting ATPase; 3.6.3.44-RXN.ce.metaexp.6-AMINOPENICILLANATE_6-AMINOPENICILLANATE; ATP phosphohydrolase (steroid-exporting); ATP phosphohydrolase (xenobiotic-exporting); MDR protein; P-glycoprotein; PDR protein; multidrug-resistance protein; pleiotropic-drug-resistance protein; steroid-transporting ATPase): H2O [inside] + ATP [inside] + 6-Aminopenicillanate [inside] = ADP [inside] + Phosphate [inside] + H+ [inside] + 6-Aminopenicillanate [outside]
